octaphlorethol A
Mus musculus, Comparative Toxicogenomics Database, MeSH C572462

Interactions in context:
- [octaphlorethol A co-treated with LEPR gene mutant form] results in increased phosphorylation of AKT1 protein (PMID 26939912)
- octaphlorethol A inhibits the reaction [LEPR gene mutant form results in increased expression of FASN mRNA] (PMID 26939912)
- octaphlorethol A inhibits the reaction [LEPR gene mutant form results in increased expression of G6PC1 mRNA] (PMID 26939912)
- octaphlorethol A inhibits the reaction [LEPR gene mutant form results in increased expression of INS1 protein] (PMID 26939912)
- [octaphlorethol A co-treated with LEPR gene mutant form] results in increased expression of SLC2A4 protein (PMID 26939912)
- octaphlorethol A inhibits the reaction [LEPR gene mutant form results in increased expression of PCK1 mRNA] (PMID 26939912)
